# dichloromethane dehalogenase
EC 4.5.1.3
Class: Lyases > Carbon-halide lyases > Carbon-halide lyases (only sub-subclass identified to date)
Systematic name: dichloromethane chloride-lyase (adding H2O; chloride-hydrolysing; formaldehyde-forming)
Also called: dichloromethane chloride-lyase (chloride-hydrolysing)

## Reaction
* dichloromethane + H2O = formaldehyde + 2 chloride

## Reactions in KEGG
* Dichloromethane + H2O <=> Formaldehyde + 2 Hydrochloric acid (R00603)

## Substrates
* dichloromethane; H2O

## Products
* formaldehyde; chloride

## Pathways
* Chloroalkane and chloroalkene degradation (map00625)
* Microbial metabolism in diverse environments (map01120)

## Comment
* Requires glutathione.

## Orthologs
* dichloromethane dehalogenase (dcmA, K17070)

## History
* EC 4.5.1.3 created 1989

## References
* Kohler-Staub D and Leisinger T. Dichloromethane dehalogenase of Hyphomicrobium sp. strain DM2. J Bacteriol 162:676-81 (1985) PMID:3988708
